Naphthazarin
KEGG compound C01938
Also called: 5,8-Dihydroxy-1,4-naphthoquinone

[Properties]
* Formula: C10H6O4
* Exact mass: 190.0266
* Mol weight: 190.15

[Cross-references]
* CAS: 475-38-7
* PubChem: 5043
* KNApSAcK: C00002846
* NIKKAJI: J12.362E
